Relations of Homo sapiens FUNDC2P4 in Comparative Toxicogenomics Database, through Pathway Commons

FUNDC2P4 is affected by S-(1,2-dichlorovinyl)-L-cysteine [PMID 35811015]; lipopolysaccharide [PMID 35811015].